2,2',4,4'-tetrabromodiphenyl ether
Caenorhabditis elegans, Comparative Toxicogenomics Database, MeSH C511295

Effects on cell and tissue processes:
- 2,2',4,4'-tetrabromodiphenyl ether results in decreased nematode larval development (PMID 27566445)
- 2,2',4,4'-tetrabromodiphenyl ether results in decreased sexual reproduction (PMID 27566445)
